A biochemical reaction

[Equation]
Aldehyde + H2O + 2 Oxidized ferredoxin <=> Carboxylate + 2 Reduced ferredoxin + 2 H+

[Compounds]
* H2O (C00001, H2O)
* Carboxylate (C00060, CO2R)
* Aldehyde (C00071, CHOR)
* H+ (C00080, H)
* Reduced ferredoxin (C00138)
* Oxidized ferredoxin (C00139)

[Substrate-product pairs]
* Carboxylate / Aldehyde (RC00071)

The reaction described above: aldehyde:ferredoxin oxidoreductase
KEGG reaction R07158

[Enzymes]
* aldehyde ferredoxin oxidoreductase (EC 1.2.7.5)

[Cross-references]
* RHEA: 16424
